# Vincristine sulfate
Type: chemical
Organism: Homo sapiens
Identifier: CHEBI:79401

Targets:
1. Vincristine sulfate (chemical) down-regulates the activity of FN1 by chemical inhibition. PMID 30599272
2. Vincristine sulfate (chemical) down-regulates the activity of MMP10 by chemical inhibition. PMID 30599272
3. Vincristine sulfate (chemical) down-regulates the activity of TUBB by chemical inhibition. PMID 30599272
4. Vincristine sulfate (chemical) down-regulates the activity of TUBB4A by chemical inhibition. PMID 30599272
5. Vincristine sulfate (chemical) down-regulates the activity of Tubulin (protein family) by chemical inhibition. PMID 30599272